Relations of Homo sapiens NRGN in Comparative Toxicogenomics Database, through Pathway Commons
Pathway Commons computed the links between genes from records about chemicals. Many just mean that two genes share a chemical or a treatment in the cited papers.

NRGN has its expression controlled by NOG [PMID 27188386].
NRGN is affected by 2,2',4,4'-Tetrabromodiphenyl ether [PMID 19095052]; 2,3,7,8-tetrachlorodibenzodioxine [PMID 11007951]; 4,4'-sulfonyldiphenol [PMID 25912373]; Copper [PMID 20971185]; Lasiocarpine [PMID 32234424]; N(alpha)-methyl-L-tryptophan [PMID 31054353]; N-methyl-4-phenylpyridinium [PMID 24810058]; S-(1,2-dichlorovinyl)-L-cysteine [PMID 35811015]; aflatoxin B1 [PMID 32234424]; all-trans-retinoic acid [PMID 16249480]; aristolochic acid A [PMID 33212167]; benzo[a]pyrene [PMID 27901495, 32234424, 35870112]; birabresib [PMID 35486664]; cadmium dichloride [PMID 12160620]; carbamazepine [PMID 25979313]; cosmetic [PMID 33325755]; diallyl trisulfide [PMID 34995734]; dorsomorphin [PMID 27188386]; entinostat [PMID 27188386]; flame retardant [PMID 33325755]; lipopolysaccharide [PMID 35811015]; pentanal [PMID 26079696]; perfluorooctanoic acid [PMID 33325755]; phytoestrogen [PMID 33325755]; plasticiser [PMID 33325755].
NRGN is affected by rotenone [PMID 29955902]; silicon dioxide [PMID 25895662]; sodium arsenite [PMID 12760830, 29301061, 34032870]; trichostatin A [PMID 28542535]; valproic acid [PMID 19101580, 23179753, 24383497, 25192806, 25979313, 26272509 and 2 more]; vorinostat [PMID 27188386].